Pathway: L-lysine degradation via acetate pathway
Organism: Bacillus subtilis (strain 168)

Class: Amino-acid degradation

Member: L-lysine 2,3-aminomutase, gene kamA (BSU19690), UniProt O34676, EC 5.4.3.2
  L-lysine = (3S)-3,6-diaminohexanoate [RHEA:19177]
  Cofactors: [4Fe-4S] cluster, pyridoxal 5'-phosphate
